Curated chemical-gene interactions, Comparative Toxicogenomics Database (part 1 of 2)
Organism: Homo sapiens

The compound results in decreased expression of mRNA:
- AURKB, DNMT1, DNMT3B, H2AC11, H2AC12, H2AC14, H2AC15, H2AC17, H2AC18, H2AC25, H2AC4, H2AC6, H2AC8, H2AX, H2BC11, H2BC12, H2BC13, H2BC14, H2BC15, H2BC17, H2BC4, H2BC5, H2BC6, H2BC7, H2BC8, H2BC9, H2BW2, H3-3A, H3-4, H3C1, H3C10, H3C12, H3C2, H3C4, H3C7, H3C8, H4C14, H4C2, H4C3, H4C8, H4C9, HDAC2, HDAC8, HDAC9, NSD2, PRMT1, UBE2A, UBE2B (PMID 27311644)
- ACAN, CDH2, CEBPA, COL2A1, FABP4, GDF5, PPARG, PRG4, SOX9, SREBF1 (PMID 26478571)
- MIR19A, MIR92A1 (PMID 29687521)
- SIRT1, SIRT3 (PMID 26712469)
- BCL2 (PMID 20656010)
- IDH3A (PMID 30818834)
- SI (PMID 20229011)
- SLC27A5 (PMID 28038998)

The compound results in increased expression of mRNA:
- AURKC, CREBBP, DZIP3, EP300, HAT1, HDAC5, HDAC9, KDM1A, KDM4A, KDM5B, KDM6A, KDM6B, KMT5A, PRMT2, PRMT5, PRMT6, PRMT7, PRMT8, SETD1B, SETD2, SETD3, SETD5, SETD6, SETD7, SETDB1, SETDB2, SIRT3, TSTD1 (PMID 27311644)
- BGLAP, CDKN1C, COL10A1, COL1A1, ITGA1, MMP13, OMD, RUNX2, SP7, SPARC, SPP1, VEGFC (PMID 26478571)
- BAX, CASP3, FAS, FASLG, TNF, TP53 (PMID 20656010)
- FABP4, HGF, PPARG (PMID 29408570)
- BBC3, BCL2L11 (PMID 26712469)
- CD36, CEBPB (PMID 28038998)
- CYP1A1 (PMID 16046213)

The compound results in increased expression of protein:
- BCL2, HMOX1, IGF1R, NFE2L2 (PMID 23954465)
- BNIP3, BNIP3L, FUNDC1, SQSTM1 (PMID 36070022)
- FAS, FASLG, TP53, TRAF1 (PMID 20656010)
- BAX, CDKN1A, CDKN1B (PMID 16505103)
- BGLAP, CTNNB1, SPP1 (PMID 26478571)
- HGF (PMID 29408570)

The compound results in decreased expression of protein:
- BCL2, BCL2L1, CCND1, CCND2, CCNE1, CDK2, CDK4, CDK6 (PMID 16505103)
- NAMPT, SIRT1, SIRT3 (PMID 26712469)
- EGFR, VEGFA (PMID 33325633)
- FOXM1 (PMID 39425454)
- H2AX (PMID 23363784)
- IGF2BP3 (PMID 36822301)

The compound results in decreased activity of protein:
- ACHE (PMID 33844597)
- CYP1A1 (PMID 16046213)
- MMP2 (PMID 18294404)
- MMP9 (PMID 33325633)
- TERT (PMID 25265580)
- TOP1 (PMID 23747414)

The compound results in increased activity of protein:
- CASP3, CASP8 (PMID 20656010)
- NFE2L2, NR1I3 (PMID 30818834)
- AHR (PMID 16046213)
- NR1I2 (PMID 21524698)

The compound results in increased phosphorylation of protein:
- AKT1, GSK3B (PMID 23954465)
- ATF3 (PMID 40010574)

The compound results in increased cleavage of protein:
- CASP9, PARP1 (PMID 16505103)
- CASP3 (PMID 26712469)

The compound results in increased expression of protein modified form:
- CHEK1, CHEK2, H2AX (PMID 23747414)

The compound results in decreased phosphorylation of protein:
- AKT1 (PMID 33325633)
- RPS6 (PMID 23363784)

The compound results in decreased cleavage of protein:
- CTSD, CTSL (PMID 36070022)

The compound binds to promoter:
- BIRC5 (PMID 17968851)

The compound affects the phosphorylation of protein:
- CEBPB (PMID 28038998)

The compound affects the localization of protein:
- CYCS (PMID 16505103)

The compound affects the expression of mRNA:
- SMYD3 (PMID 27311644)

The compound results in increased secretion of protein:
- TNF (PMID 20656010)

Interactions in context:
- the compound inhibits the reaction [Glucose results in decreased phosphorylation of AKT1 protein] (PMID 23954465)
- ATF3 protein promotes the reaction [the compound inhibits the reaction [Lipopolysaccharides results in decreased expression of and results in increased phosphorylation of NFKBIA protein]] (PMID 40010574)
- ATF3 protein promotes the reaction [the compound inhibits the reaction [Lipopolysaccharides results in decreased expression of HMOX1 mRNA]] (PMID 40010574)
- ATF3 protein promotes the reaction [the compound inhibits the reaction [Lipopolysaccharides results in decreased expression of HMOX1 protein]] (PMID 40010574)
- ATF3 protein promotes the reaction [the compound inhibits the reaction [Lipopolysaccharides results in increased expression of IL1B mRNA]] (PMID 40010574)
- ATF3 protein promotes the reaction [the compound inhibits the reaction [Lipopolysaccharides results in increased expression of IL1B protein]] (PMID 40010574)
- ATF3 protein promotes the reaction [the compound inhibits the reaction [Lipopolysaccharides results in increased expression of IL6 mRNA]] (PMID 40010574)
- ATF3 protein promotes the reaction [the compound inhibits the reaction [Lipopolysaccharides results in increased expression of IL6 protein]] (PMID 40010574)
- ATF3 protein promotes the reaction [the compound inhibits the reaction [Lipopolysaccharides results in increased expression of MMP1 mRNA]] (PMID 40010574)
- ATF3 protein promotes the reaction [the compound inhibits the reaction [Lipopolysaccharides results in increased expression of MMP1 protein]] (PMID 40010574)
- ATF3 protein promotes the reaction [the compound inhibits the reaction [Lipopolysaccharides results in increased expression of MMP3 mRNA]] (PMID 40010574)
- ATF3 protein promotes the reaction [the compound inhibits the reaction [Lipopolysaccharides results in increased expression of MMP3 protein]] (PMID 40010574)
- ATF3 protein promotes the reaction [the compound inhibits the reaction [Lipopolysaccharides results in increased expression of NOS2 mRNA]] (PMID 40010574)
- ATF3 protein promotes the reaction [the compound inhibits the reaction [Lipopolysaccharides results in increased expression of NOS2 protein]] (PMID 40010574)
- ATF3 protein promotes the reaction [the compound inhibits the reaction [Lipopolysaccharides results in increased expression of PTGS2 mRNA]] (PMID 40010574)
- ATF3 protein promotes the reaction [the compound inhibits the reaction [Lipopolysaccharides results in increased expression of PTGS2 protein]] (PMID 40010574)
- ATF3 protein promotes the reaction [the compound inhibits the reaction [Lipopolysaccharides results in increased expression of TNF mRNA]] (PMID 40010574)
- ATF3 protein promotes the reaction [the compound inhibits the reaction [Lipopolysaccharides results in increased expression of TNF protein]] (PMID 40010574)
- ATF3 protein promotes the reaction [the compound inhibits the reaction [Lipopolysaccharides results in increased phosphorylation of MAPK11 protein]] (PMID 40010574)
- ATF3 protein promotes the reaction [the compound inhibits the reaction [Lipopolysaccharides results in increased phosphorylation of MAPK12 protein]] (PMID 40010574)
- ATF3 protein promotes the reaction [the compound inhibits the reaction [Lipopolysaccharides results in increased phosphorylation of MAPK13 protein]] (PMID 40010574)
- ATF3 protein promotes the reaction [the compound inhibits the reaction [Lipopolysaccharides results in increased phosphorylation of MAPK14 protein]] (PMID 40010574)
- ATF3 protein promotes the reaction [the compound inhibits the reaction [Lipopolysaccharides results in increased phosphorylation of MAPK1 protein]] (PMID 40010574)
- ATF3 protein promotes the reaction [the compound inhibits the reaction [Lipopolysaccharides results in increased phosphorylation of MAPK3 protein]] (PMID 40010574)
- ATF3 protein promotes the reaction [the compound inhibits the reaction [Lipopolysaccharides results in increased phosphorylation of MAPK8 protein]] (PMID 40010574)
- ATF3 protein promotes the reaction [the compound promotes the reaction [Lipopolysaccharides results in increased expression of GPX1 mRNA]] (PMID 40010574)
- ATF3 protein promotes the reaction [the compound promotes the reaction [Lipopolysaccharides results in increased expression of GPX1 protein]] (PMID 40010574)
- ATF3 protein promotes the reaction [the compound promotes the reaction [Lipopolysaccharides results in increased expression of NFE2L2 mRNA]] (PMID 40010574)
- ATF3 protein promotes the reaction [the compound promotes the reaction [Lipopolysaccharides results in increased expression of NFE2L2 protein]] (PMID 40010574)
- ATF3 protein promotes the reaction [the compound promotes the reaction [Lipopolysaccharides results in increased expression of SOD2 mRNA]] (PMID 40010574)
- ATF3 protein promotes the reaction [the compound promotes the reaction [Lipopolysaccharides results in increased expression of SOD2 protein]] (PMID 40010574)
- the compound promotes the reaction [Lipopolysaccharides results in increased expression of ATF3 mRNA] (PMID 40010574)
- the compound promotes the reaction [Lipopolysaccharides results in increased expression of ATF3 protein] (PMID 40010574)
- the compound results in increased expression of and results in increased localization of ATF3 protein (PMID 40010574)
- dorsomorphin inhibits the reaction [the compound promotes the reaction [Lipopolysaccharides results in increased expression of ATF3 mRNA]] (PMID 40010574)
- dorsomorphin inhibits the reaction [the compound promotes the reaction [Lipopolysaccharides results in increased expression of ATF3 protein]] (PMID 40010574)
- dorsomorphin inhibits the reaction [the compound results in increased phosphorylation of ATF3 protein] (PMID 40010574)
- PRKAA1 protein promotes the reaction [the compound promotes the reaction [Lipopolysaccharides results in increased expression of ATF3 mRNA]] (PMID 40010574)
- PRKAA1 protein promotes the reaction [the compound promotes the reaction [Lipopolysaccharides results in increased expression of ATF3 protein]] (PMID 40010574)
- PRKAA2 protein promotes the reaction [the compound promotes the reaction [Lipopolysaccharides results in increased expression of ATF3 mRNA]] (PMID 40010574)
- PRKAA2 protein promotes the reaction [the compound promotes the reaction [Lipopolysaccharides results in increased expression of ATF3 protein]] (PMID 40010574)
- Acetylcysteine inhibits the reaction [[the compound co-treated with Cisplatin] results in increased expression of BAX protein] (PMID 36070022)
- [the compound co-treated with Cisplatin] results in increased expression of BAX protein (PMID 36070022)
- [the compound co-treated with Niacinamide] results in increased expression of BAX protein (PMID 26712469)
- the compound inhibits the reaction [Hydrogen Peroxide results in increased expression of BAX mRNA] (PMID 36186093)
- SRT1720 inhibits the reaction [the compound results in increased expression of BAX protein] (PMID 26712469)
- [the compound co-treated with Niacinamide] results in increased expression of BBC3 mRNA (PMID 26712469)
- [the compound co-treated with Cisplatin] results in decreased expression of BCL2 protein (PMID 36070022)
- [the compound co-treated with Niacinamide] results in decreased expression of BCL2 protein (PMID 26712469)
- the compound inhibits the reaction [Glucose results in decreased expression of BCL2 protein] (PMID 23954465)
- the compound inhibits the reaction [Hydrogen Peroxide results in decreased expression of BCL2 mRNA] (PMID 36186093)
- [the compound co-treated with Niacinamide] results in increased expression of BCL2L11 mRNA (PMID 26712469)
- CTNNB1 mutant form inhibits the reaction [the compound results in increased expression of BGLAP protein] (PMID 26478571)
- DKK1 protein inhibits the reaction [the compound results in increased expression of BGLAP protein] (PMID 26478571)
- [Cisplatin co-treated with the compound] results in increased expression of BNIP3 protein (PMID 36070022)
- BNIP3L protein affects the reaction [[the compound co-treated with Cisplatin] results in increased lipidation of MAP1LC3B protein] (PMID 36070022)
- [Cisplatin co-treated with the compound] results in increased expression of BNIP3L protein (PMID 36070022)
- Acetylcysteine inhibits the reaction [[the compound co-treated with Cisplatin] results in increased cleavage of CASP3 protein] (PMID 36070022)
- [the compound co-treated with Cisplatin] results in increased cleavage of CASP3 protein (PMID 36070022)
- [the compound co-treated with Niacinamide] results in increased cleavage of CASP3 protein (PMID 26712469)
- the compound results in increased cleavage of and results in increased activity of CASP3 protein (PMID 16505103)
- [the compound co-treated with Niacinamide] results in increased cleavage of CASP9 protein (PMID 26712469)
- the compound inhibits the reaction [IL1B protein results in increased expression of CCL2 mRNA] (PMID 16391493)
- the compound inhibits the reaction [IL1B protein results in increased secretion of CCL2 protein] (PMID 16391493)
- the compound inhibits the reaction [TNF protein results in increased expression of CCL2 mRNA] (PMID 16391493)
- the compound inhibits the reaction [TNF protein results in increased secretion of CCL2 protein] (PMID 16391493)
- the compound inhibits the reaction [CDK4 mRNA binds to CCND1 mRNA] (PMID 36822301)
- 15-deoxyprostaglandin J2 promotes the reaction [the compound results in increased expression of CD36 mRNA] (PMID 29408570)
- 2-(2-amino-3-methoxyphenyl)-4H-1-benzopyran-4-one inhibits the reaction [the compound results in increased expression of CD36 protein] (PMID 28038998)
- the compound promotes the reaction [15-deoxyprostaglandin J2 results in increased expression of CD36 mRNA] (PMID 29408570)
- the compound results in increased expression of and affects the localization of CD36 protein (PMID 28038998)
- CEBPB protein promotes the reaction [the compound results in increased expression of CD36 mRNA] (PMID 28038998)
- 2-(2-amino-3-methoxyphenyl)-4H-1-benzopyran-4-one inhibits the reaction [the compound results in increased phosphorylation of CEBPB protein] (PMID 28038998)
- CTNNB1 mutant form inhibits the reaction [the compound results in increased expression of RUNX2 mRNA] (PMID 26478571)
- CTNNB1 mutant form inhibits the reaction [the compound results in increased expression of SPP1 protein] (PMID 26478571)
- DKK1 protein inhibits the reaction [the compound results in increased expression of CTNNB1 protein] (PMID 26478571)
- GSK2795039 affects the reaction [the compound results in decreased cleavage of CTSD protein] (PMID 36070022)
- Acetylcysteine inhibits the reaction [the compound results in decreased cleavage of CTSL protein] (PMID 36070022)
- GSK2795039 affects the reaction [the compound results in decreased cleavage of CTSL protein] (PMID 36070022)
- the compound inhibits the reaction [IL1B protein results in increased expression of CXCL8 mRNA] (PMID 16391493)
- the compound inhibits the reaction [IL1B protein results in increased secretion of CXCL8 protein] (PMID 16391493)
- the compound inhibits the reaction [Mustard Gas results in increased secretion of CXCL8 protein] (PMID 28916288)
- the compound inhibits the reaction [TNF protein results in increased expression of CXCL8 mRNA] (PMID 16391493)
- the compound inhibits the reaction [TNF protein results in increased secretion of CXCL8 protein] (PMID 16391493)
- the compound promotes the reaction [CYBB protein binds to NCF1 protein] (PMID 36070022)
- the compound promotes the reaction [CYBB protein binds to NCF1 protein binds to NCF2 protein binds to RAC2 protein] (PMID 36070022)
- the compound promotes the reaction [CYBB protein binds to NCF2 protein] (PMID 36070022)
- the compound promotes the reaction [CYBB protein binds to RAC2 protein] (PMID 36070022)
- [the compound co-treated with Cisplatin] results in increased expression of CYCS protein (PMID 36070022)
- [the compound results in increased activity of NR1I2 protein] which results in increased expression of CYP3A4 mRNA (PMID 21524698)
- DKK1 protein inhibits the reaction [the compound results in increased expression of RUNX2 mRNA] (PMID 26478571)
- DKK1 protein inhibits the reaction [the compound results in increased expression of SPP1 protein] (PMID 26478571)
- 2-(4-morpholinyl)-8-phenyl-4H-1-benzopyran-4-one inhibits the reaction [EGF protein inhibits the reaction [the compound results in decreased activity of MMP2 protein]] (PMID 33325633)
- 2-(4-morpholinyl)-8-phenyl-4H-1-benzopyran-4-one inhibits the reaction [EGF protein inhibits the reaction [the compound results in decreased activity of MMP9 protein]] (PMID 33325633)
- EGF protein inhibits the reaction [the compound results in decreased activity of MMP2 protein] (PMID 33325633)
- EGF protein inhibits the reaction [the compound results in decreased activity of MMP9 protein] (PMID 33325633)
- the compound results in decreased phosphorylation of and results in increased expression of EIF4EBP1 protein (PMID 23363784)
- benzyloxycarbonylleucyl-leucyl-leucine aldehyde inhibits the reaction [the compound results in decreased expression of ERBB2 protein] (PMID 33325633)
- the compound results in decreased expression of and results in increased ubiquitination of ERBB2 protein (PMID 33325633)
- the compound inhibits the reaction [Estradiol results in increased activity of ESR1 protein] (PMID 30818834)
- the compound inhibits the reaction [XCT790 results in decreased activity of ESRRA protein] (PMID 30818834)
- 15-deoxyprostaglandin J2 promotes the reaction [the compound results in increased expression of FABP4 mRNA] (PMID 29408570)
- the compound promotes the reaction [15-deoxyprostaglandin J2 results in increased expression of FABP4 mRNA] (PMID 29408570)
- [the compound co-treated with Niacinamide] results in increased expression of and results in increased acetylation of FOXO1 protein (PMID 26712469)
- the compound results in increased expression of and results in increased acetylation of FOXO1 protein (PMID 26712469)
- [the compound co-treated with Niacinamide] results in increased expression of and results in increased acetylation of FOXO3 protein (PMID 26712469)
- the compound results in increased expression of and results in increased acetylation of FOXO3 protein (PMID 26712469)
- [Cisplatin co-treated with the compound] results in increased expression of FUNDC1 protein (PMID 36070022)
- FUNDC1 protein affects the reaction [[the compound co-treated with Cisplatin] results in increased lipidation of MAP1LC3B protein] (PMID 36070022)
- the compound promotes the reaction [Lipopolysaccharides results in increased expression of GPX1 mRNA] (PMID 40010574)
- the compound promotes the reaction [Lipopolysaccharides results in increased expression of GPX1 protein] (PMID 40010574)
- the compound inhibits the reaction [Glucose results in decreased phosphorylation of GSK3B protein] (PMID 23954465)
- TOP2A protein affects the reaction [the compound results in increased expression of H2AX protein modified form] (PMID 23747414)
- 15-deoxyprostaglandin J2 promotes the reaction [the compound results in increased expression of HGF mRNA] (PMID 29408570)
- 15-deoxyprostaglandin J2 promotes the reaction [the compound results in increased expression of HGF protein] (PMID 29408570)
- 2-chloro-5-nitrobenzanilide inhibits the reaction [the compound results in increased expression of HGF protein] (PMID 29408570)
- the compound promotes the reaction [15-deoxyprostaglandin J2 results in increased expression of HGF mRNA] (PMID 29408570)
- the compound promotes the reaction [15-deoxyprostaglandin J2 results in increased expression of HGF protein] (PMID 29408570)
- Dactinomycin inhibits the reaction [the compound results in increased expression of HGF protein] (PMID 29408570)
- PPARG mRNA promotes the reaction [the compound results in increased expression of HGF protein] (PMID 29408570)
- the compound inhibits the reaction [Lipopolysaccharides results in decreased expression of HMOX1 mRNA] (PMID 40010574)
- the compound inhibits the reaction [Lipopolysaccharides results in decreased expression of HMOX1 protein] (PMID 40010574)
- the compound promotes the reaction [Glucose results in increased expression of HMOX1 protein] (PMID 23954465)
- NFE2L2 mutant form inhibits the reaction [the compound results in increased expression of HMOX1 protein] (PMID 23954465)
- the compound inhibits the reaction [Glucose results in decreased expression of IGF1R protein] (PMID 23954465)
- the compound promotes the reaction [IGF2BP3 protein binds to TRIM21 protein] (PMID 36822301)
- [Chloroquine co-treated with the compound] results in decreased expression of IGF2BP3 protein (PMID 36822301)
- Cycloheximide promotes the reaction [the compound results in decreased expression of IGF2BP3 protein] (PMID 36822301)
- the compound inhibits the reaction [Lipopolysaccharides results in increased expression of and results in increased secretion of IL1B protein] (PMID 40010574)
- the compound inhibits the reaction [Lipopolysaccharides results in increased expression of IL1B mRNA] (PMID 40010574)
- dorsomorphin inhibits the reaction [the compound inhibits the reaction [Lipopolysaccharides results in increased expression of IL1B mRNA]] (PMID 40010574)
- dorsomorphin inhibits the reaction [the compound inhibits the reaction [Lipopolysaccharides results in increased expression of IL1B protein]] (PMID 40010574)
- PRKAA1 protein promotes the reaction [the compound inhibits the reaction [Lipopolysaccharides results in increased expression of IL1B mRNA]] (PMID 40010574)
- PRKAA1 protein promotes the reaction [the compound inhibits the reaction [Lipopolysaccharides results in increased expression of IL1B protein]] (PMID 40010574)
- PRKAA2 protein promotes the reaction [the compound inhibits the reaction [Lipopolysaccharides results in increased expression of IL1B mRNA]] (PMID 40010574)
- PRKAA2 protein promotes the reaction [the compound inhibits the reaction [Lipopolysaccharides results in increased expression of IL1B protein]] (PMID 40010574)
- the compound inhibits the reaction [1-Methyl-4-phenylpyridinium results in increased expression of IL6 protein] (PMID 34427876)
- the compound inhibits the reaction [Lipopolysaccharides results in increased expression of and results in increased secretion of IL6 protein] (PMID 40010574)
- the compound inhibits the reaction [Lipopolysaccharides results in increased expression of IL6 mRNA] (PMID 40010574)
- the compound inhibits the reaction [Mustard Gas results in increased secretion of IL6 protein] (PMID 28916288)
- dorsomorphin inhibits the reaction [the compound inhibits the reaction [Lipopolysaccharides results in increased expression of IL6 mRNA]] (PMID 40010574)
- dorsomorphin inhibits the reaction [the compound inhibits the reaction [Lipopolysaccharides results in increased expression of IL6 protein]] (PMID 40010574)
- KPNA4 protein inhibits the reaction [the compound inhibits the reaction [1-Methyl-4-phenylpyridinium results in increased expression of IL6 protein]] (PMID 34427876)
- LINC00943 inhibits the reaction [the compound inhibits the reaction [1-Methyl-4-phenylpyridinium results in increased expression of IL6 protein]] (PMID 34427876)
- MIR142 affects the reaction [the compound inhibits the reaction [1-Methyl-4-phenylpyridinium results in increased expression of IL6 protein]] (PMID 34427876)
- PRKAA1 protein promotes the reaction [the compound inhibits the reaction [Lipopolysaccharides results in increased expression of IL6 protein]] (PMID 40010574)
- PRKAA2 protein promotes the reaction [the compound inhibits the reaction [Lipopolysaccharides results in increased expression of IL6 mRNA]] (PMID 40010574)
- PRKAA2 protein promotes the reaction [the compound inhibits the reaction [Lipopolysaccharides results in increased expression of IL6 protein]] (PMID 40010574)
- the compound inhibits the reaction [1-Methyl-4-phenylpyridinium results in increased expression of KPNA4 protein] (PMID 34427876)
- KPNA4 protein inhibits the reaction [the compound inhibits the reaction [1-Methyl-4-phenylpyridinium results in increased expression of KPNA4 protein]] (PMID 34427876)
- KPNA4 protein inhibits the reaction [the compound inhibits the reaction [1-Methyl-4-phenylpyridinium results in increased expression of TNF protein]] (PMID 34427876)
- KPNA4 protein inhibits the reaction [the compound inhibits the reaction [1-Methyl-4-phenylpyridinium results in increased phosphorylation of NFKBIA protein]] (PMID 34427876)
- KPNA4 protein inhibits the reaction [the compound inhibits the reaction [1-Methyl-4-phenylpyridinium results in increased phosphorylation of RELA protein]] (PMID 34427876)
- LINC00943 inhibits the reaction [the compound inhibits the reaction [1-Methyl-4-phenylpyridinium results in increased expression of KPNA4 protein]] (PMID 34427876)
- MIR142 affects the reaction [the compound inhibits the reaction [1-Methyl-4-phenylpyridinium results in increased expression of KPNA4 protein]] (PMID 34427876)
- the compound inhibits the reaction [1-Methyl-4-phenylpyridinium results in increased expression of LINC00943 mRNA] (PMID 34427876)
- LINC00943 inhibits the reaction [the compound inhibits the reaction [1-Methyl-4-phenylpyridinium results in increased expression of TNF protein]] (PMID 34427876)
- [the compound co-treated with Cisplatin] results in increased lipidation of MAP1LC3B protein (PMID 36070022)
- the compound results in increased expression of and results in increased lipidation of MAP1LC3B protein (PMID 36070022)
- the compound inhibits the reaction [Lipopolysaccharides results in increased phosphorylation of MAPK1 protein] (PMID 40010574)
- the compound inhibits the reaction [Lipopolysaccharides results in increased phosphorylation of MAPK11 protein] (PMID 40010574)
- the compound inhibits the reaction [Lipopolysaccharides results in increased phosphorylation of MAPK12 protein] (PMID 40010574)
- the compound inhibits the reaction [Lipopolysaccharides results in increased phosphorylation of MAPK13 protein] (PMID 40010574)
- the compound inhibits the reaction [Lipopolysaccharides results in increased phosphorylation of MAPK14 protein] (PMID 40010574)
- the compound inhibits the reaction [Lipopolysaccharides results in increased phosphorylation of MAPK3 protein] (PMID 40010574)
- Acetylcysteine inhibits the reaction [[the compound co-treated with Cisplatin] results in increased phosphorylation of MAPK8 protein] (PMID 36070022)
- [the compound co-treated with Cisplatin] results in increased phosphorylation of MAPK8 protein (PMID 36070022)
- the compound inhibits the reaction [Lipopolysaccharides results in increased phosphorylation of MAPK8 protein] (PMID 40010574)
- the compound inhibits the reaction [1-Methyl-4-phenylpyridinium results in decreased expression of MIR142 mRNA] (PMID 34427876)
- MIR142 affects the reaction [the compound inhibits the reaction [1-Methyl-4-phenylpyridinium results in increased expression of TNF protein]] (PMID 34427876)
- the compound inhibits the reaction [Lipopolysaccharides results in increased expression of MMP1 mRNA] (PMID 40010574)
- the compound inhibits the reaction [Lipopolysaccharides results in increased expression of MMP1 protein] (PMID 40010574)
- dorsomorphin inhibits the reaction [the compound inhibits the reaction [Lipopolysaccharides results in increased expression of MMP1 mRNA]] (PMID 40010574)
- dorsomorphin inhibits the reaction [the compound inhibits the reaction [Lipopolysaccharides results in increased expression of MMP1 protein]] (PMID 40010574)
- PRKAA1 protein promotes the reaction [the compound inhibits the reaction [Lipopolysaccharides results in increased expression of MMP1 mRNA]] (PMID 40010574)
- PRKAA1 protein promotes the reaction [the compound inhibits the reaction [Lipopolysaccharides results in increased expression of MMP1 protein]] (PMID 40010574)
- PRKAA2 protein promotes the reaction [the compound inhibits the reaction [Lipopolysaccharides results in increased expression of MMP1 mRNA]] (PMID 40010574)

Compound: Berberine (MeSH D001599)
